Glycogen Storage Disease Type 1A (GSD1A) or Von Gierke Disease
Source: PathBank, through Pathway Commons. Organism: Homo sapiens.
The pairs below are inferred automatically from reactions and complexes. Any citations are for those, not for the pair itself.

Network:
ALDOA catalyses a step that precedes the step catalysed by ALDOB [PMID 2469152, 2649152]; FBP1 [PMID 2649152, 8387495]; GAPDH [PMID 183598, 2649152, 2793178, 3170585, 3355497, 6696436 and 5 more]; TPI1 [PMID 999838, 2649152, 3355497, 6434534, 6696436, 7717389 and 2 more].
ALDOB catalyses a step that precedes the step catalysed by ALDOA [PMID 2649152]; FBP1 [PMID 2469152, 8387495]; GAPDH [PMID 183598, 2469152, 2793178, 3170585, 3355497, 6696436 and 7 more]; TPI1 [PMID 999838, 2469152, 2649152, 3355497, 6434534, 6696436 and 3 more].
BPGM catalyses a step that precedes the step catalysed by GAPDH [PMID 10714828, 15949708, 17052986]; PANK1, PGAM2; PGAM1 [PMID 254224, 15949708, 17052986, 28245076, 28245077]; PGK1 [PMID 254224, 15949708, 17052986, 18463139, 21045285, 28245076 and 1 more].
ENO1 catalyses a step that precedes the step catalysed by PCK1; PGAM2 [PMID 1369209, 2543188].
FBP1 catalyses a step that precedes the step catalysed by GPI [PMID 819039, 7989588, 8387495, 9382095, 9678974, 11371164 and 1 more].
G6PC1 catalyses a step that precedes the step catalysed by GPI, HK2, PGM1, SLC37A4.
GALM catalyses a step that precedes the step catalysed by HK2.
GAPDH catalyses a step that precedes the step catalysed by ALDOA [PMID 2649152, 3170585]; ALDOB [PMID 2469152, 3170585, 6765112, 10714828, 12626877]; BPGM [PMID 183598, 2793178, 3170585, 4555506, 5687724, 7144574 and 6 more]; LDHA; TPI1 [PMID 999838, 3170585].
GPI catalyses a step that precedes the step catalysed by G6PC1; PGM1 [PMID 2241164, 4829444, 7902568, 7989588, 8530082, 11371164 and 4 more]; SLC37A4 [PMID 7989588, 9428641, 9758626, 11371164, 13538944, 18337460 and 2 more].
HK2 catalyses a step that precedes the step catalysed by G6PC1; GPI [PMID 2241164, 8530082, 19064002]; PGM1 [PMID 1871135, 2177945, 2533352, 4829444, 7150652, 7902568 and 10 more]; SLC37A4 [PMID 1871135, 7150652, 8325892, 8786021, 9428641, 9493266 and 8 more].
LDHA catalyses a step that precedes the step catalysed by GAPDH, MDH2, MPC1; PC [PMID 6548474, 9927705, 15987839].
MDH2 catalyses a step that precedes the step catalysed by LDHA; PCK1 [PMID 2981716, 13438893, 20167786]; SLC25A11 [PMID 9933076, 14598172, 15565635].
MPC1 catalyses a step that precedes the step catalysed by PC [PMID 4822737, 4826475, 9585002, 9597748, 10229653, 11945601 and 14 more].
PANK1 catalyses a step that precedes the step catalysed by BPGM, GAPDH.
PC catalyses a step that precedes the step catalysed by MDH2 [PMID 6548474, 9933076, 15565635]; PCK1.
PCK1 catalyses a step that precedes the step catalysed by ENO1 [PMID 1369209, 2981716, 13438893]; MDH2.
PGAM1 catalyses a step that precedes the step catalysed by BPGM [PMID 254224, 15949708, 17052986, 28245076, 28245077]; PANK1, PGAM2; PGK1 [PMID 254224, 2543188, 15949708, 17052986, 18463139, 28245076 and 1 more].
PGAM2 catalyses a step that precedes the step catalysed by BPGM, PANK1, PGAM1; ENO1 [PMID 1369209, 2462567, 2543188, 2846554, 3208766, 3529090 and 6 more]; PGK1 [PMID 2543188, 18463139].
PGK1 catalyses a step that precedes the step catalysed by BPGM [PMID 254224, 8440681, 15949708, 17052986, 18463139, 21045285 and 2 more]; GAPDH [PMID 3170585, 10714828, 18463139].
PGM1 catalyses a step that precedes the step catalysed by G6PC1 [PMID 2533352, 8211187]; GPI [PMID 2241164, 4829444, 8530082, 19064002]; SLC37A4.
TPI1 catalyses a step that precedes the step catalysed by ALDOA [PMID 999838, 2649152]; ALDOB [PMID 999838, 2469152]; GAPDH [PMID 999838, 3170585].
Glyceric acid 1,3-biphosphate is consumed under control of BPGM, GAPDH.
water is consumed under control of FBP1.
hydron is consumed under control of LDHA, MDH2.
ATP is consumed under control of PC.
Each of NAD(+), NADH is consumed under control of GAPDH, LDHA, MDH2.
beta-D-glucose is consumed under control of GALM, HK2.
Each of keto-D-fructose 6-phosphate, beta-D-glucose 6-phosphate is consumed under control of GPI.
Each of GTP, carbon dioxide, GDP is consumed under control of PCK1.
D-glucopyranose 1-phosphate is consumed under control of G6PC1, PGM1.
dihydroxyacetone phosphate is consumed under control of ALDOA, ALDOB, TPI1.
keto-D-fructose 1,6-bisphosphate is consumed under control of ALDOA, FBP1; ALDOB [PMID 6765112, 12626877].
3-phosphoglyceric acid is consumed under control of BPGM, PANK1, PGAM1, PGAM2, PGK1.
glyceraldehyde 3-phosphate is consumed under control of ALDOA, ALDOB, GAPDH, TPI1.
hydrogencarbonate is consumed under control of PC [PMID 4826475, 6548474, 9585002, 9597748, 10229653, 12437512 and 4 more].
2,3-bisphospho-D-glyceric acid is consumed under control of BPGM, PGAM1.
2-phospho-D-glyceric acid is consumed under control of ENO1, PGAM2.
alpha-D-glucose is consumed under control of GALM [PMID 12753898]; HK2 [PMID 1871135, 7150652, 8325892, 8786021, 9493266, 11780755 and 3 more].
phosphoric acid is consumed under control of GAPDH.
oxaloacetic acid is consumed under control of MDH2, PCK1.
pyruvic acid is consumed under control of LDHA, PC.
D-glucopyranose is consumed under control of G6PC1 [PMID 8384451, 11946414].
D-glucopyranose 6-phosphate is consumed under control of G6PC1 [PMID 8211187]; GPI; PGM1 [PMID 2533352].
(S)-lactic acid is consumed under control of LDHA.
phosphoenolpyruvic acid is consumed under control of ENO1, PCK1.
malic acid is consumed under control of MDH2.
Glyceric acid 1,3-biphosphate is used to produce 2,3-bisphospho-D-glyceric acid, NAD(+), glyceraldehyde 3-phosphate, phosphoric acid.
water is used to produce keto-D-fructose 6-phosphate, phosphate(3-).
hydron is used to produce (S)-lactic acid, NAD(+), malic acid.
Each of ATP, hydrogencarbonate is used to produce ADP, oxaloacetic acid, phosphate(3-).
NAD(+) is used to produce Glyceric acid 1,3-biphosphate, NADH, hydron, oxaloacetic acid, pyruvic acid.
beta-D-glucose is used to produce alpha-D-glucose, beta-D-glucose 6-phosphate.
keto-D-fructose 6-phosphate is used to produce D-glucopyranose 6-phosphate, beta-D-glucose 6-phosphate.
GTP is used to produce carbon dioxide, phosphoenolpyruvic acid; GDP [PMID 8774883, 11604548, 15780592, 17097148, 17604717, 18466115 and 2 more].
D-glucopyranose 1-phosphate is used to produce D-glucopyranose, D-glucopyranose 6-phosphate.
dihydroxyacetone phosphate is used to produce glyceraldehyde 3-phosphate, keto-D-fructose 1,6-bisphosphate.
carbon dioxide is used to produce GTP, oxaloacetic acid.
keto-D-fructose 1,6-bisphosphate is used to produce dihydroxyacetone phosphate, glyceraldehyde 3-phosphate, keto-D-fructose 6-phosphate, phosphate(3-).
NADH is used to produce (S)-lactic acid, NAD(+), glyceraldehyde 3-phosphate, malic acid, phosphoric acid.
3-phosphoglyceric acid is used to produce 2,3-bisphospho-D-glyceric acid, 2-phospho-D-glyceric acid, Glyceric acid 1,3-biphosphate.
glyceraldehyde 3-phosphate is used to produce Glyceric acid 1,3-biphosphate, NADH, dihydroxyacetone phosphate, keto-D-fructose 1,6-bisphosphate.
GDP is used to produce GTP [PMID 9853756, 11752597, 17084085]; oxaloacetic acid.
beta-D-glucose 6-phosphate is used to produce keto-D-fructose 6-phosphate.
2,3-bisphospho-D-glyceric acid is used to produce 3-phosphoglyceric acid, Glyceric acid 1,3-biphosphate.
2-phospho-D-glyceric acid is used to produce 3-phosphoglyceric acid, phosphoenolpyruvic acid.
alpha-D-glucose is used to produce D-glucopyranose 6-phosphate, beta-D-glucose.
phosphoric acid is used to produce Glyceric acid 1,3-biphosphate, NADH.
oxaloacetic acid is used to produce GDP, NAD(+), carbon dioxide, malic acid, phosphoenolpyruvic acid.
pyruvic acid is used to produce (S)-lactic acid, ADP, NAD(+), oxaloacetic acid, phosphate(3-).
D-glucopyranose is used to produce D-glucopyranose 6-phosphate.
D-glucopyranose 6-phosphate is used to produce D-glucopyranose, D-glucopyranose 1-phosphate, keto-D-fructose 6-phosphate.
(S)-lactic acid is used to produce NADH, hydron, pyruvic acid.
phosphoenolpyruvic acid is used to produce 2-phospho-D-glyceric acid, GTP, oxaloacetic acid.
malic acid is used to produce NADH, hydron, oxaloacetic acid.
ALDOA controls production of dihydroxyacetone phosphate, glyceraldehyde 3-phosphate, keto-D-fructose 1,6-bisphosphate.
ALDOB controls production of dihydroxyacetone phosphate, glyceraldehyde 3-phosphate; keto-D-fructose 1,6-bisphosphate [PMID 6765112, 12626877].
BPGM controls production of 2,3-bisphospho-D-glyceric acid, 3-phosphoglyceric acid, Glyceric acid 1,3-biphosphate.
ENO1 controls production of 2-phospho-D-glyceric acid, phosphoenolpyruvic acid.
FBP1 controls production of keto-D-fructose 6-phosphate, phosphate(3-).
G6PC1 controls production of D-glucopyranose [PMID 8211187, 8407995, 9497333, 10078553, 11297555, 12370122 and 3 more]; D-glucopyranose 6-phosphate.
GALM controls production of beta-D-glucose [PMID 12753898]; alpha-D-glucose.
GAPDH controls production of Glyceric acid 1,3-biphosphate, NAD(+), NADH, glyceraldehyde 3-phosphate, phosphoric acid.
GPI controls production of D-glucopyranose 6-phosphate, beta-D-glucose 6-phosphate, keto-D-fructose 6-phosphate.
HK2 controls production of beta-D-glucose 6-phosphate; D-glucopyranose 6-phosphate [PMID 2177945, 21177945].
LDHA controls production of (S)-lactic acid, NAD(+), NADH, hydron, pyruvic acid.
MDH2 controls production of NAD(+), NADH, hydron, malic acid, oxaloacetic acid.
Each of PANK1, PGK1 controls production of Glyceric acid 1,3-biphosphate.
PC controls production of ADP, oxaloacetic acid, phosphate(3-).
PCK1 controls production of GDP, GTP, carbon dioxide, oxaloacetic acid, phosphoenolpyruvic acid.
PGAM1 controls production of 2,3-bisphospho-D-glyceric acid, 3-phosphoglyceric acid.
PGAM2 controls production of 2-phospho-D-glyceric acid, 3-phosphoglyceric acid.
PGM1 controls production of D-glucopyranose 1-phosphate; D-glucopyranose 6-phosphate [PMID 2533352].
TPI1 controls production of dihydroxyacetone phosphate, glyceraldehyde 3-phosphate.
Glyceric acid 1,3-biphosphate reacts with NADH.
water reacts with keto-D-fructose 1,6-bisphosphate.
hydron reacts with NADH, oxaloacetic acid, pyruvic acid.
ATP reacts with hydrogencarbonate, pyruvic acid.
NAD(+) reacts with (S)-lactic acid, glyceraldehyde 3-phosphate, malic acid, phosphoric acid.
GTP reacts with oxaloacetic acid.
dihydroxyacetone phosphate reacts with glyceraldehyde 3-phosphate.
carbon dioxide reacts with GDP, phosphoenolpyruvic acid.
NADH reacts with oxaloacetic acid, pyruvic acid.
3-phosphoglyceric acid reacts with phosphate(3-).
glyceraldehyde 3-phosphate reacts with phosphoric acid.
hydrogencarbonate reacts with pyruvic acid.
GDP reacts with phosphoenolpyruvic acid.
phosphate(3-) reacts with D-glucopyranose.
MPC1 controls transport of the chemical pyruvic acid.
SLC25A11 controls transport of the chemical 2-oxoglutaric acid, malic acid.
SLC37A4 controls transport of the chemical D-glucopyranose 6-phosphate.

Genes (23): ALDOA, ALDOB, BPGM, ENO1, FBP1, G6PC1, GALM, GAPDH, GPI, HK2, LDHA, MDH2, MPC1, PANK1, PC, PCK1, PGAM1, PGAM2, PGK1, PGM1, SLC25A11, SLC37A4, TPI1
Small molecules (32): (S)-lactic acid; 2,3-bisphospho-D-glyceric acid; 2-oxoglutaric acid; 2-phospho-D-glyceric acid; 3-phosphoglyceric acid; ADP; ATP; D-glucopyranose; D-glucopyranose 1-phosphate; D-glucopyranose 6-phosphate; GDP; GTP; Glyceric acid 1,3-biphosphate; NAD(+); NADH; alpha-D-glucose; beta-D-glucose; beta-D-glucose 6-phosphate; carbon dioxide; dihydroxyacetone phosphate; glyceraldehyde 3-phosphate; hydrogencarbonate; hydron; keto-D-fructose 1,6-bisphosphate; keto-D-fructose 6-phosphate; malic acid; oxaloacetic acid; phosphate(3-); phosphoenolpyruvic acid; phosphoric acid; pyruvic acid; water